# DNA-damage-inducible transcript 4
KEGG ortholog K08270
Symbol: DDIT4, REDD1

## Pathways
Autophagy - animal (map04140)
mTOR signaling pathway (map04150)
PI3K-Akt signaling pathway (map04151)
Integrated stress response (ISR) signaling pathway (map04156)
MicroRNAs in cancer (map05206)

## Genes in model organisms
Homo sapiens (human): DDIT4
Mus musculus (house mouse): Ddit4
Rattus norvegicus (rat): Ddit4
Danio rerio (zebrafish): ddit4

## References
Shoshani T et al. Identification of a novel hypoxia-inducible factor 1-responsive gene, RTP801, involved in apoptosis. Mol Cell Biol 22:2283-93 (2002) doi:10.1128/MCB.22.7.2283-2293.2002
